# Relaxin family peptide receptors
Organism: Homo sapiens
Source: GPCRdb, subfamily

Members (4):
1. RXFP1, RXFP2, RXFP3, RXFP4